so-ochim-tang-gamibang
Rattus norvegicus, Comparative Toxicogenomics Database, MeSH C000621168

Interactions in context:
- so-ochim-tang-gamibang affects the reaction [Corticosterone affects the expression of BAX mRNA] (PMID 27988398)
- so-ochim-tang-gamibang affects the reaction [Corticosterone affects the expression of BCL2 mRNA] (PMID 27988398)
- so-ochim-tang-gamibang inhibits the reaction [Corticosterone results in decreased expression of BDNF mRNA] (PMID 27988398)
- so-ochim-tang-gamibang inhibits the reaction [Corticosterone results in increased expression of CASP3 mRNA] (PMID 27988398)

Effects on cell and tissue processes:
- so-ochim-tang-gamibang inhibits the reaction [Corticosterone results in increased cellular response to corticosterone stimulus], in PC12 Cells (PMID 27988398)
- so-ochim-tang-gamibang inhibits the reaction [Corticosterone results in increased response to stress], in PC12 Cells (PMID 27988398)
